# EMC10
Type: protein
Organism: Homo sapiens
Identifier: Q5UCC4
Protein name: ER membrane protein complex subunit 10

Targets:
1. EMC10 is a component of Endoplasmic reticulum membrane complex, EMC8 variant (complex). PMID 32439656
2. EMC10 is a component of Endoplasmic reticulum membrane complex- EMC9 variant (complex). PMID 32439656